Regulation of TORC1 signaling by the leucine sensor SAR1B (Human)
GO-CAM causal activity model. Organism: Homo sapiens.

Steps, upstream to downstream:
1. amino acid sensor activity, enabled by SAR1B [direct assay: PMID 34290409]
   input: MIOS [PMID 34290409]; GATOR2 complex [PMID 34290409]
   occurs in: lysosomal membrane [PMID 34290409]
   part of: regulation of TORC1 signaling [PMID 34290409]
   small-molecule inhibitor (-): L-leucine
   directly negatively regulates (-) step 2 (MIOS activity) [direct assay: PMID 34290409]

2. activity of MIOS
   occurs in: lysosomal membrane [PMID 34290409]
   part of: regulation of TORC1 signaling [PMID 34290409]

Gene products: MIOS, SAR1B